# Flavonoid 3'-hydroxylase (F3'H, UniProt Q9SD85)

Organism: Arabidopsis thaliana
EC: 1.14.14.82

## Reactions catalysed
Aromadendrin + [Reduced NADPH---hemoprotein reductase] + Oxygen => Taxifolin + [Oxidized NADPH---hemoprotein reductase] + Water
Kaempferol + [Reduced NADPH---hemoprotein reductase] + Oxygen => Quercetin + [Oxidized NADPH---hemoprotein reductase] + Water
Apigenin + [Reduced NADPH---hemoprotein reductase] + Oxygen => Luteolin + [Oxidized NADPH---hemoprotein reductase] + Water
Liquiritigenin + [Reduced NADPH---hemoprotein reductase] + Oxygen => Butin + [Oxidized NADPH---hemoprotein reductase] + Water
Garbanzol + [Reduced NADPH---hemoprotein reductase] + Oxygen => Fustin + [Oxidized NADPH---hemoprotein reductase] + Water
Naringenin + [Reduced NADPH---hemoprotein reductase] + Oxygen => Eriodictyol + [Oxidized NADPH---hemoprotein reductase] + Water

## Function
Flavonoid 3'-hydroxylase (F3'H), located on the cytosolic side of the endoplasmic reticulum, catalyzes two different reactions in flavonoid biosynthesis. This P450-dependent monooxygenase creates 3',4'-hydroxylated products. In leucopelargonidin and leucocyanidin biosynthesis, F3'H converts naringenin to eriodictyol. In flavonol biosynthesis, F3'H converts dihydrokaempferol into dihydroquercetin (taxifolin).